conserved hypothetical protein (PA3088); also called yfjB

Organism: Pseudomonas aeruginosa PAO1
Location: Cytoplasmic
General function: NADP biosynthetic process, NAD metabolic process, metabolic process
Specific function: NAD+ kinase activity